Coenzyme A biosynthesis in Streptococcus sanguinis (strain SK36)

Class: Cofactor biosynthesis

Sub-pathway: CoA from (R)-pantothenate
Step 1 of 5: Pantothenate kinase, gene coaA (SSA_1033), UniProt A3CMP3, EC 2.7.1.33
  (R)-pantothenate + ATP = (R)-4'-phosphopantothenate + ADP + H(+) [RHEA:16373]
  Location: Cytoplasm
  Evidence for the pathway: by sequence model
Step 4 of 5: Phosphopantetheine adenylyltransferase, gene coaD (SSA_0625), UniProt A3CLL0, EC 2.7.7.3
  (R)-4'-phosphopantetheine + ATP + H(+) = 3'-dephospho-CoA + diphosphate [RHEA:19801]
  Cofactors: Mg(2+)
  Location: Cytoplasm
  Function: Reversibly transfers an adenylyl group from ATP to 4'-phosphopantetheine, yielding dephospho-CoA (dPCoA) and pyrophosphate.
  Evidence for the pathway: by sequence model
